MPZ (Homo sapiens): relations recorded in Comparative Toxicogenomics Database
This database curates links between chemicals and genes. Its gene-to-gene pairs are inferred by rule, often only because both genes are linked to the same chemical, so the cited papers may not show a direct effect.

MPZ has its expression controlled by NOG [PMID 27188386].
MPZ is affected by Arsenic Trioxide [PMID 27829220]; N-Nitrosopyrrolidine [PMID 32234424]; Resveratrol [PMID 23557933]; S-(1,2-dichlorovinyl)-L-cysteine [PMID 35811015]; carbamazepine [PMID 25979313]; cisplatin [PMID 27594783]; dicrotophos [PMID 28302478]; dorsomorphin [PMID 27188386]; doxorubicin [PMID 29803840]; iron dichloride [PMID 35984750]; nickel atom [PMID 24768652, 25583101]; panobinostat [PMID 26272509, 27188386]; paracetamol [PMID 29067470]; perfluorooctanoic acid [PMID 36326898]; quercetin [PMID 21632981]; trichostatin A [PMID 24935251, 26272509, 27188386]; valproic acid [PMID 25064622, 25979313, 26272509, 27188386, 29154799]; vorinostat [PMID 27188386].